amyloid beta-protein (1-42) (part 1 of 2)
Mus musculus, Comparative Toxicogenomics Database, MeSH C075222

Amyloid beta-protein (1-42) results in increased expression of protein:
- Aif1, Nos2, Nr4a2, Ptgs2 (PMID 35714925)
- Atf2, Gfap, Grin1, Tnf (PMID 32781134)

Amyloid beta-protein (1-42) results in decreased expression of protein:
- Dlg4, Syp (PMID 33817834)
- Bdnf (PMID 36870467)

Amyloid beta-protein (1-42) results in increased phosphorylation of protein:
- Jun, Mapk8 (PMID 32781134)
- Chuk (PMID 35714925)

Amyloid beta-protein (1-42) results in increased secretion of protein:
- Il1b, Tnf (PMID 35714925)

Amyloid beta-protein (1-42) results in decreased expression of mRNA:
- Bdnf (PMID 36870467)

Amyloid beta-protein (1-42) results in decreased phosphorylation of protein:
- Creb1 (PMID 36870467)

Amyloid beta-protein (1-42) results in increased expression of mRNA:
- Nr4a2 (PMID 35714925)

Interactions in context:
- [amyloid beta-protein (1-42) binds to MAPT protein] which results in increased expression of ABCC4 mRNA (PMID 39172838)
- PF-06840003 inhibits the reaction [[amyloid beta-protein (1-42) binds to MAPT protein] which results in increased expression of ABCC4 mRNA] (PMID 39172838)
- [amyloid beta-protein (1-42) binds to MAPT protein] promotes the reaction [AHR protein binds to ARNT protein] (PMID 39172838)
- [amyloid beta-protein (1-42) binds to MAPT protein] which affects the localization of AHR protein (PMID 39172838)
- PF-06840003 inhibits the reaction [[amyloid beta-protein (1-42) binds to MAPT protein] promotes the reaction [AHR protein binds to ARNT protein]] (PMID 39172838)
- PF-06840003 inhibits the reaction [[amyloid beta-protein (1-42) binds to MAPT protein] which affects the localization of AHR protein] (PMID 39172838)
- [amyloid beta-protein (1-42) binds to MAPT protein] which results in increased expression of AHRR mRNA (PMID 39172838)
- PF-06840003 inhibits the reaction [[amyloid beta-protein (1-42) binds to MAPT protein] which results in increased expression of AHRR mRNA] (PMID 39172838)
- gamma-glutamylcysteine inhibits the reaction [amyloid beta-protein (1-42) results in increased expression of AIF1 protein] (PMID 35714925)
- [amyloid beta-protein (1-42) binds to MAPT protein] which results in decreased expression of ALDOA mRNA (PMID 39172838)
- PF-06840003 inhibits the reaction [[amyloid beta-protein (1-42) binds to MAPT protein] which results in decreased expression of ALDOA mRNA] (PMID 39172838)
- [amyloid beta-protein (1-42) binds to MAPT protein] which results in decreased expression of ANGPTL4 mRNA (PMID 39172838)
- PF-06840003 inhibits the reaction [[amyloid beta-protein (1-42) binds to MAPT protein] which results in decreased expression of ANGPTL4 mRNA] (PMID 39172838)
- [amyloid beta-protein (1-42) binds to MAPT protein] which results in decreased expression of ANKRD37 mRNA (PMID 39172838)
- [amyloid beta-protein (1-42) binds to MAPT protein] which results in increased expression of APAF1 mRNA (PMID 39172838)
- PF-06840003 inhibits the reaction [[amyloid beta-protein (1-42) binds to MAPT protein] which results in increased expression of APAF1 mRNA] (PMID 39172838)
- Aspirin inhibits the reaction [[Benzo(a)pyrene affects the expression of APP protein] which results in increased abundance of amyloid beta-protein (1-42)] (PMID 37364758)
- [Benzo(a)pyrene affects the expression of APP protein] which results in increased abundance of amyloid beta-protein (1-42) (PMID 37364758)
- [Ketamine results in increased cleavage of APP protein] which results in increased abundance of amyloid beta-protein (1-42) (PMID 35378374)
- Monensin inhibits the reaction [[Ketamine results in increased cleavage of APP protein] which results in increased abundance of amyloid beta-protein (1-42)] (PMID 35378374)
- [oxyphylla A results in decreased expression of APP protein] which results in decreased expression of amyloid beta-protein (1-42) (PMID 35024177)
- [amyloid beta-protein (1-42) binds to MAPT protein] which results in increased expression of AREG mRNA (PMID 39172838)
- PF-06840003 inhibits the reaction [[amyloid beta-protein (1-42) binds to MAPT protein] which results in increased expression of AREG mRNA] (PMID 39172838)
- Serine analog inhibits the reaction [amyloid beta-protein (1-42) results in increased expression of ATF2 protein] (PMID 32781134)
- Sodium Benzoate inhibits the reaction [amyloid beta-protein (1-42) results in increased expression of ATF2 protein] (PMID 32781134)
- [amyloid beta-protein (1-42) binds to MAPT protein] which results in decreased expression of B2M mRNA (PMID 39172838)
- PF-06840003 inhibits the reaction [[amyloid beta-protein (1-42) binds to MAPT protein] which results in decreased expression of B2M mRNA] (PMID 39172838)
- Vorinostat inhibits the reaction [amyloid beta-protein (1-42) results in decreased expression of BDNF mRNA] (PMID 36870467)
- Vorinostat inhibits the reaction [amyloid beta-protein (1-42) results in decreased expression of BDNF protein] (PMID 36870467)
- [amyloid beta-protein (1-42) binds to MAPT protein] which results in decreased expression of BNIP3 mRNA (PMID 39172838)
- PF-06840003 inhibits the reaction [[amyloid beta-protein (1-42) binds to MAPT protein] which results in decreased expression of BNIP3 mRNA] (PMID 39172838)
- [amyloid beta-protein (1-42) binds to MAPT protein] which results in decreased expression of BNIP3L mRNA (PMID 39172838)
- PF-06840003 inhibits the reaction [[amyloid beta-protein (1-42) binds to MAPT protein] which results in decreased expression of BNIP3L mRNA] (PMID 39172838)
- gamma-glutamylcysteine inhibits the reaction [amyloid beta-protein (1-42) results in increased phosphorylation of CHUK protein] (PMID 35714925)
- Vorinostat inhibits the reaction [amyloid beta-protein (1-42) results in decreased phosphorylation of CREB1 protein] (PMID 36870467)
- [amyloid beta-protein (1-42) binds to MAPT protein] which results in decreased expression of CTSA mRNA (PMID 39172838)
- PF-06840003 inhibits the reaction [[amyloid beta-protein (1-42) binds to MAPT protein] which results in decreased expression of CTSA mRNA] (PMID 39172838)
- [amyloid beta-protein (1-42) binds to MAPT protein] which results in increased expression of CYP17A1 mRNA (PMID 39172838)
- PF-06840003 inhibits the reaction [[amyloid beta-protein (1-42) binds to MAPT protein] which results in increased expression of CYP17A1 mRNA] (PMID 39172838)
- [amyloid beta-protein (1-42) binds to MAPT protein] which results in increased expression of CYP1A1 mRNA (PMID 39172838)
- PF-06840003 inhibits the reaction [[amyloid beta-protein (1-42) binds to MAPT protein] which results in increased expression of CYP1A1 mRNA] (PMID 39172838)
- [amyloid beta-protein (1-42) binds to MAPT protein] which results in increased expression of CYP1A2 mRNA (PMID 39172838)
- PF-06840003 inhibits the reaction [[amyloid beta-protein (1-42) binds to MAPT protein] which results in increased expression of CYP1A2 mRNA] (PMID 39172838)
- [amyloid beta-protein (1-42) binds to MAPT protein] which results in increased expression of CYP1B1 mRNA (PMID 39172838)
- PF-06840003 inhibits the reaction [[amyloid beta-protein (1-42) binds to MAPT protein] which results in increased expression of CYP1B1 mRNA] (PMID 39172838)
- [amyloid beta-protein (1-42) binds to MAPT protein] which results in increased expression of CYP2F2 mRNA (PMID 39172838)
- PF-06840003 inhibits the reaction [[amyloid beta-protein (1-42) binds to MAPT protein] which results in increased expression of CYP2F2 mRNA] (PMID 39172838)
- [amyloid beta-protein (1-42) binds to MAPT protein] which results in increased expression of CYP2S1 mRNA (PMID 39172838)
- PF-06840003 inhibits the reaction [[amyloid beta-protein (1-42) binds to MAPT protein] which results in increased expression of CYP2S1 mRNA] (PMID 39172838)
- [amyloid beta-protein (1-42) binds to MAPT protein] which results in increased expression of CYP3A11 mRNA (PMID 39172838)
- PF-06840003 inhibits the reaction [[amyloid beta-protein (1-42) binds to MAPT protein] which results in increased expression of CYP3A11 mRNA] (PMID 39172838)
- [amyloid beta-protein (1-42) binds to MAPT protein] which results in increased expression of CYP51 mRNA (PMID 39172838)
- PF-06840003 inhibits the reaction [[amyloid beta-protein (1-42) binds to MAPT protein] which results in increased expression of CYP51 mRNA] (PMID 39172838)
- Cannabidiol inhibits the reaction [amyloid beta-protein (1-42) results in decreased expression of DLG4 protein] (PMID 33817834)
- [amyloid beta-protein (1-42) binds to MAPT protein] which results in decreased expression of DNAJC5 mRNA (PMID 39172838)
- [amyloid beta-protein (1-42) binds to MAPT protein] which results in increased expression of E2F2 mRNA (PMID 39172838)
- PF-06840003 inhibits the reaction [[amyloid beta-protein (1-42) binds to MAPT protein] which results in increased expression of E2F2 mRNA] (PMID 39172838)
- [amyloid beta-protein (1-42) binds to MAPT protein] which results in decreased expression of EGLN1 mRNA (PMID 39172838)
- PF-06840003 inhibits the reaction [[amyloid beta-protein (1-42) binds to MAPT protein] which results in decreased expression of EGLN1 mRNA] (PMID 39172838)
- [amyloid beta-protein (1-42) binds to MAPT protein] which results in decreased expression of EIF4EBP1 mRNA (PMID 39172838)
- [amyloid beta-protein (1-42) binds to MAPT protein] which results in decreased expression of ENO1 mRNA (PMID 39172838)
- PF-06840003 inhibits the reaction [[amyloid beta-protein (1-42) binds to MAPT protein] which results in decreased expression of ENO1 mRNA] (PMID 39172838)
- [amyloid beta-protein (1-42) binds to MAPT protein] which results in decreased expression of FOS mRNA (PMID 39172838)
- PF-06840003 inhibits the reaction [[amyloid beta-protein (1-42) binds to MAPT protein] which results in decreased expression of FOS mRNA] (PMID 39172838)
- [amyloid beta-protein (1-42) binds to MAPT protein] which results in decreased expression of GAPDH mRNA (PMID 39172838)
- PF-06840003 inhibits the reaction [[amyloid beta-protein (1-42) binds to MAPT protein] which results in decreased expression of GAPDH mRNA] (PMID 39172838)
- Serine analog inhibits the reaction [amyloid beta-protein (1-42) results in increased expression of GFAP protein] (PMID 32781134)
- Sodium Benzoate inhibits the reaction [amyloid beta-protein (1-42) results in increased expression of GFAP protein] (PMID 32781134)
- [amyloid beta-protein (1-42) binds to MAPT protein] which results in decreased expression of GPI1 mRNA (PMID 39172838)
- PF-06840003 inhibits the reaction [[amyloid beta-protein (1-42) binds to MAPT protein] which results in decreased expression of GPI1 mRNA] (PMID 39172838)
- Serine analog inhibits the reaction [amyloid beta-protein (1-42) results in increased expression of GRIN1 protein] (PMID 32781134)
- Sodium Benzoate inhibits the reaction [amyloid beta-protein (1-42) results in increased expression of GRIN1 protein] (PMID 32781134)
- [amyloid beta-protein (1-42) binds to MAPT protein] which results in increased expression of GSN mRNA (PMID 39172838)
- PF-06840003 inhibits the reaction [[amyloid beta-protein (1-42) binds to MAPT protein] which results in increased expression of GSN mRNA] (PMID 39172838)
- [amyloid beta-protein (1-42) binds to MAPT protein] which results in decreased expression of GYS1 mRNA (PMID 39172838)
- PF-06840003 inhibits the reaction [[amyloid beta-protein (1-42) binds to MAPT protein] which results in decreased expression of GYS1 mRNA] (PMID 39172838)
- [amyloid beta-protein (1-42) binds to MAPT protein] which results in decreased expression of HK2 mRNA (PMID 39172838)
- PF-06840003 inhibits the reaction [[amyloid beta-protein (1-42) binds to MAPT protein] which results in decreased expression of HK2 mRNA] (PMID 39172838)
- HSPD1 protein results in increased import of amyloid beta-protein (1-42) (PMID 35643125)
- [amyloid beta-protein (1-42) binds to MAPT protein] which results in increased expression of IDO1 mRNA (PMID 39172838)
- [amyloid beta-protein (1-42) binds to MAPT protein] which results in decreased expression of IGFBP3 mRNA (PMID 39172838)
- gamma-glutamylcysteine inhibits the reaction [amyloid beta-protein (1-42) results in increased secretion of IL1B protein] (PMID 35714925)
- NR4A2 protein affects the reaction [amyloid beta-protein (1-42) results in increased secretion of IL1B protein] (PMID 35714925)
- NR4A2 protein affects the reaction [gamma-glutamylcysteine inhibits the reaction [amyloid beta-protein (1-42) results in increased secretion of IL1B protein]] (PMID 35714925)
- [amyloid beta-protein (1-42) binds to MAPT protein] which results in increased expression of IL6 mRNA (PMID 39172838)
- PF-06840003 inhibits the reaction [[amyloid beta-protein (1-42) binds to MAPT protein] which results in increased expression of IL6 mRNA] (PMID 39172838)
- Serine analog inhibits the reaction [amyloid beta-protein (1-42) results in increased phosphorylation of JUN protein] (PMID 32781134)
- Sodium Benzoate inhibits the reaction [amyloid beta-protein (1-42) results in increased phosphorylation of JUN protein] (PMID 32781134)
- [amyloid beta-protein (1-42) binds to MAPT protein] which results in increased expression of LHB mRNA (PMID 39172838)
- PF-06840003 inhibits the reaction [[amyloid beta-protein (1-42) binds to MAPT protein] which results in increased expression of LHB mRNA] (PMID 39172838)
- Serine analog inhibits the reaction [amyloid beta-protein (1-42) results in increased phosphorylation of MAPK8 protein] (PMID 32781134)
- Sodium Benzoate inhibits the reaction [amyloid beta-protein (1-42) results in increased phosphorylation of MAPK8 protein] (PMID 32781134)
- [amyloid beta-protein (1-42) binds to MAPT protein] which results in decreased abundance of 3-phosphoglycerate (PMID 39172838)
- [amyloid beta-protein (1-42) binds to MAPT protein] which results in decreased abundance of fructose-1,6-diphosphate (PMID 39172838)
- [amyloid beta-protein (1-42) binds to MAPT protein] which results in decreased abundance of Glucose-6-Phosphate (PMID 39172838)
- [amyloid beta-protein (1-42) binds to MAPT protein] which results in decreased abundance of Glyceraldehyde 3-Phosphate (PMID 39172838)
- [amyloid beta-protein (1-42) binds to MAPT protein] which results in decreased abundance of Lactic Acid (PMID 39172838)
- [amyloid beta-protein (1-42) binds to MAPT protein] which results in decreased abundance of Phosphoenolpyruvate (PMID 39172838)
- [amyloid beta-protein (1-42) binds to MAPT protein] which results in decreased abundance of Pyruvic Acid (PMID 39172838)
- [amyloid beta-protein (1-42) binds to MAPT protein] which results in decreased abundance of Tryptophan (PMID 39172838)
- [amyloid beta-protein (1-42) binds to MAPT protein] which results in decreased expression of MXI1 mRNA (PMID 39172838)
- [amyloid beta-protein (1-42) binds to MAPT protein] which results in decreased expression of PDK1 mRNA (PMID 39172838)
- [amyloid beta-protein (1-42) binds to MAPT protein] which results in decreased expression of PFKFB3 mRNA (PMID 39172838)
- [amyloid beta-protein (1-42) binds to MAPT protein] which results in decreased expression of PFKL mRNA (PMID 39172838)
- [amyloid beta-protein (1-42) binds to MAPT protein] which results in decreased expression of PGAM1 mRNA (PMID 39172838)
- [amyloid beta-protein (1-42) binds to MAPT protein] which results in decreased expression of PGF mRNA (PMID 39172838)
- [amyloid beta-protein (1-42) binds to MAPT protein] which results in decreased expression of PGK1 mRNA (PMID 39172838)
- [amyloid beta-protein (1-42) binds to MAPT protein] which results in decreased expression of PKM mRNA (PMID 39172838)
- [amyloid beta-protein (1-42) binds to MAPT protein] which results in decreased expression of SLC16A3 mRNA (PMID 39172838)
- [amyloid beta-protein (1-42) binds to MAPT protein] which results in decreased expression of TPI1 mRNA (PMID 39172838)
- [amyloid beta-protein (1-42) binds to MAPT protein] which results in decreased expression of TRP53 mRNA (PMID 39172838)
- [amyloid beta-protein (1-42) binds to MAPT protein] which results in decreased expression of USF2 mRNA (PMID 39172838)
- [amyloid beta-protein (1-42) binds to MAPT protein] which results in decreased expression of VDAC1 mRNA (PMID 39172838)
- [amyloid beta-protein (1-42) binds to MAPT protein] which results in increased abundance of Glucose (PMID 39172838)
- [amyloid beta-protein (1-42) binds to MAPT protein] which results in increased abundance of Kynurenine (PMID 39172838)
- [amyloid beta-protein (1-42) binds to MAPT protein] which results in increased expression of NFKB1 mRNA (PMID 39172838)
- [amyloid beta-protein (1-42) binds to MAPT protein] which results in increased expression of SLC2A3 mRNA (PMID 39172838)
- [amyloid beta-protein (1-42) binds to MAPT protein] which results in increased expression of TIPARP mRNA (PMID 39172838)
- [amyloid beta-protein (1-42) binds to MAPT protein] which results in increased expression of UGT1A6A mRNA (PMID 39172838)
- [amyloid beta-protein (1-42) binds to MAPT protein] which results in increased expression of VAV3 mRNA (PMID 39172838)
- PF-06840003 inhibits the reaction [[amyloid beta-protein (1-42) binds to MAPT protein] which results in decreased abundance of 3-phosphoglycerate] (PMID 39172838)
- PF-06840003 inhibits the reaction [[amyloid beta-protein (1-42) binds to MAPT protein] which results in decreased abundance of fructose-1,6-diphosphate] (PMID 39172838)
- PF-06840003 inhibits the reaction [[amyloid beta-protein (1-42) binds to MAPT protein] which results in decreased abundance of Glucose-6-Phosphate] (PMID 39172838)
